The Treponema Porin (T-Por) Family (TC 1.B.45)
==============================================

Transporter Classification Database family. Class 1: Channels/Pores; subclass 1.B: β-Barrel Porins. 7 transport systems.

1.B.45.1.1  Treponema porin, TP0453 of 287 aas. May be involved in ligand transport, altering membrane permeability at acidic pH (4.0 to 5.5) (Luthra et al. 2011). Incubation of the non-lipidated form with lipid vesicles increases their permeability (Hazlett et al. 2005).
  Example: TP0453 of Treponema pallidum [Spirochetes]
  Substrates: molecule
  Protein: TP_0453 (O67998) - Outer membrane protein TP0453 - Treponema pallidum (strain DSM 117211 / Nichols) - 3 TMS - Membrane / Multi-pass membrane protein
  Structures: 3K8G, 3K8H, 3K8I, 3K8J
  PMIDs: 9665876

1.B.45.1.2  Putative porin
  Example: Putative porin of Treponema vincentii [Spirochaetes]
  Substrates: molecule
  Protein: C8PRP3 - Putative uncharacterized protein - Treponema vincentii ATCC 35580 - 3 TMS

1.B.45.1.3  Porin of 312 aas
  Example: Porin of Treponema succinifaciens [Spirochaetes]
  Substrates: molecule
  Protein: TRESU_RS05790 (F2NXH1) - Uncharacterized protein - Treponema succinifaciens (strain ATCC 33096 / DSM 2489 / 6091) - 2 TMS

1.B.45.2.1  Putative porin
  Example: Putative porin of Spirchaeta caldaria [Spirochaetes]
  Substrates: molecule
  Protein: F8F0I4 - Putative uncharacterized protein - Spirochaeta caldaria (strain ATCC 51460 / DSM 7334 / H1) - 1 TMS

1.B.45.2.2  Putative porin
  Example: Putative porin of Treponema brennoborense [Spirochaetes]
  Substrates: molecule
  Protein: F5YEZ6 - Putative uncharacterized protein - Treponema azotonutricium (strain ATCC BAA-888 / DSM 13862 / ZAS-9)

1.B.45.2.3  Uncharacterized protein of 329 aas and 1 N-terminal TMS.
  Example: UP of Gracilinema caldarium
  Protein: WP_304221735.1 - hypothetical protein - Gracilinema caldarium - 2 TMS

1.B.45.3.1  Putative porin
  Example: Putative porin of Borrelia afzelii [Spirochaetes]
  Substrates: molecule
  Protein: E2JM84 - Putative lipoprotein - Borrelia afzelii ACA-1 - 1 TMS